A biochemical reaction

## Equation
(-)-Sophorol + NADPH + H+ <=> (-)-Maackiain + NADP+ + H2O

## Compounds
- H2O (C00001, H2O)
- NADPH (C00005, C21H30N7O17P3)
- NADP+ (C00006, C21H29N7O17P3)
- H+ (C00080, H)
- (-)-Maackiain (C10502, C16H12O5)
- (-)-Sophorol (C16228, C16H12O6)

## Substrate-product pairs
- NADPH / NADP+ (RC00001)
- (-)-Maackiain / (-)-Sophorol (RC01853)

## Pathways
- Isoflavonoid biosynthesis (map00943)

This reaction is (-)-maackiain:NADP+ 2'-oxidoreductase.
KEGG reaction R07752
